One subsystem of OptFlux repository model Arabidopsis_core_model, a genome-scale metabolic model of Arabidopsis thaliana: 4 reactions.

1. Amino acid composition
   Glutamine + Aspartate + Glutamate + Asparagine + Serine + Cysteine + Threonine + Glycine + Methionine + Proline + Alanine + Arginine + Lysine + Histidine + Isoleucine + Leucine + Phenylalanine + Tryptophan + Tyrosine + Valine =>  (cytosol)

2. Carbon limiting biomass
   227.347 Starch, X+2 glucose units [chloroplast] + 2.27742 Maltose [cytosol] + 33.8494 Glucose [cytosol] + 0.58559 Adenosine triphosphate [cytosol] + 0.61307 Uridine triphosphate [cytosol] + 45.3982 Sucrose [cytosol] + 14.7742 Fructose [cytosol] + 1.15818 Trehalose [cytosol] + 363.883 Cellulose, 2 repeat units [cytosol] + 1.30199 Succinate [mitochondrion] + 77.5839 Fumarate [mitochondrion] + 38.112 Malate [mitochondrion] + 0.31189 Shikimate [chloroplast] + 779.97 Malonyl-acyl-carrier-protein [chloroplast] + 14.6073 Ornithine [chloroplast] + 45.7267 Glutamine [cytosol] + 90.6841 Aspartate [cytosol] + 103.376 Glutamate [cytosol] + 61.8204 Asparagine [cytosol] + 132.782 Serine [cytosol] + 27.9121 Cysteine [cytosol] + 0.15305 GABA, 4-Aminobutyrate [cytosol] + 125.429 Threonine [cytosol] + 245.77 Glycine [cytosol] + 30.3798 Methionine [cytosol] + 5.53164 Urea [mitochondrion] + 96.8832 Proline [cytosol] + 0.49638 Cytidine triphosphate [cytosol] + 0.40478 Guanosine triphosphate [cytosol] + 0.68091 2-Deoxyadenosine 5-triphosphate [cytosol] + 0.40366 2-Deoxycytidine 5-triphosphate [cytosol] + 0.37141 2-Deoxyguanosine 5-triphosphate [cytosol] + 0.69281 2-Deoxythymidine 5-triphosphate [cytosol] + 207.461 Alanine [cytosol] + 64.1977 Arginine [cytosol] + 92.8976 Lysine [cytosol] + 29.8197 Histidine [cytosol] + 80.5717 Isoleucine [cytosol] + 142.422 Leucine [cytosol] + 59.6508 Phenylalanine [cytosol] + 15.0859 Tryptophan [cytosol] + 42.3346 Tyrosine [cytosol] + 131.213 Valine [cytosol] => 2673.89 H+, proton [chloroplast] + 779.97 Acyl-carrier protein [chloroplast]

3. Nitrogen limiting biomass
   335.543 Starch, X+2 glucose units [chloroplast] + 5.37965 Maltose [cytosol] + 23.5392 Glucose [cytosol] + 0.62086 Adenosine triphosphate [cytosol] + 0.65 Uridine triphosphate [cytosol] + 87.0151 Sucrose [cytosol] + 10.6691 Fructose [cytosol] + 2.82436 Trehalose [cytosol] + 363.883 Cellulose, 2 repeat units [cytosol] + 1.62992 Succinate [mitochondrion] + 11.5874 Fumarate [mitochondrion] + 10.8986 Malate [mitochondrion] + 0.19059 Shikimate [chloroplast] + 826.957 Malonyl-acyl-carrier-protein [chloroplast] + 9.64682 Ornithine [chloroplast] + 84.1204 Glutamine [cytosol] + 154.489 Aspartate [cytosol] + 176.895 Glutamate [cytosol] + 110.85 Asparagine [cytosol] + 224.023 Serine [cytosol] + 47.3624 Cysteine [cytosol] + 0.58323 GABA, 4-Aminobutyrate [cytosol] + 204.616 Threonine [cytosol] + 415.158 Glycine [cytosol] + 51.8182 Methionine [cytosol] + 10.3653 Urea [mitochondrion] + 164.003 Proline [cytosol] + 0.52628 Cytidine triphosphate [cytosol] + 0.42916 Guanosine triphosphate [cytosol] + 0.72193 2-Deoxyadenosine 5-triphosphate [cytosol] + 0.42798 2-Deoxycytidine 5-triphosphate [cytosol] + 0.39378 2-Deoxyguanosine 5-triphosphate [cytosol] + 0.73455 2-Deoxythymidine 5-triphosphate [cytosol] + 351.016 Alanine [cytosol] + 142.535 Arginine [cytosol] + 159.107 Lysine [cytosol] + 50.5994 Histidine [cytosol] + 136.842 Isoleucine [cytosol] + 241.743 Leucine [cytosol] + 101.656 Phenylalanine [cytosol] + 26.6481 Tryptophan [cytosol] + 71.7365 Tyrosine [cytosol] + 222.618 Valine [cytosol] => 5581.92 H+, proton [chloroplast] + 826.957 Acyl-carrier protein [chloroplast]

4. Light limiting biomass
   294.862 Starch, X+2 glucose units [chloroplast] + 2.60958 Maltose [cytosol] + 18.4787 Glucose [cytosol] + 0.58559 Adenosine triphosphate [cytosol] + 0.61307 Uridine triphosphate [cytosol] + 30.6684 Sucrose [cytosol] + 12.0349 Fructose [cytosol] + 0.57736 Trehalose [cytosol] + 363.883 Cellulose, 2 repeat units [cytosol] + 0.98709 Succinate [mitochondrion] + 67.2073 Fumarate [mitochondrion] + 50.9964 Malate [mitochondrion] + 0.37924 Shikimate [chloroplast] + 779.97 Malonyl-acyl-carrier-protein [chloroplast] + 1.58654 Ornithine [chloroplast] + 51.2643 Glutamine [cytosol] + 101.038 Aspartate [cytosol] + 116.394 Glutamate [cytosol] + 70.5431 Asparagine [cytosol] + 147.499 Serine [cytosol] + 31.1176 Cysteine [cytosol] + 0.09401 GABA, 4-Aminobutyrate [cytosol] + 136.683 Threonine [cytosol] + 273.483 Glycine [cytosol] + 33.615 Methionine [cytosol] + 2.84043 Urea [mitochondrion] + 108.037 Proline [cytosol] + 0.49638 Cytidine triphosphate [cytosol] + 0.40478 Guanosine triphosphate [cytosol] + 0.68091 2-Deoxyadenosine 5-triphosphate [cytosol] + 0.40366 2-Deoxycytidine 5-triphosphate [cytosol] + 0.37141 2-Deoxyguanosine 5-triphosphate [cytosol] + 0.69281 2-Deoxythymidine 5-triphosphate [cytosol] + 230.671 Alanine [cytosol] + 74.6825 Arginine [cytosol] + 103.594 Lysine [cytosol] + 33.2443 Histidine [cytosol] + 89.8269 Isoleucine [cytosol] + 158.771 Leucine [cytosol] + 66.6617 Phenylalanine [cytosol] + 16.871 Tryptophan [cytosol] + 47.0292 Tyrosine [cytosol] + 146.269 Valine [cytosol] => 3125.54 H+, proton [chloroplast] + 779.97 Acyl-carrier protein [chloroplast]

Subsystem: biomass reaction